Organism: Escherichia coli K-12 MG1655
Source: ECMDB

Proteins:
2-oxoglutarate dehydrogenase E1 component (sucA, b0726, P0AFG3); Aconitate hydratase 1 (acnA, b1276, P25516); Aconitate hydratase 2 (acnB, b0118, P36683); Citrate lyase alpha chain (citF, b0615, P75726); Citrate lyase subunit beta (citE, b0616, P0A9I1); Citrate synthase (gltA, b0720, P0ABH7); Dihydrolipoyl dehydrogenase (lpdA, b0116, P0A9P0); Dihydrolipoyllysine-residue acetyltransferase component of pyruvate dehydrogenase complex (aceF, b0115, P06959); Dihydrolipoyllysine-residue succinyltransferase component of 2-oxoglutarate dehydrogenase complex (sucB, b0727, P0AFG6); Fumarate hydratase class I, aerobic (fumA, b1612, P0AC33); Fumarate hydratase class I, anaerobic (fumB, b4122, P14407); Fumarate hydratase class II (fumC, b1611, P05042); Fumarate reductase flavoprotein subunit (frdA, b4154, P00363); Fumarate reductase iron-sulfur subunit (frdB, b4153, P0AC47); Fumarate reductase subunit C (frdC, b4152, P0A8Q0); Fumarate reductase subunit D (frdD, b4151, P0A8Q3); Isocitrate dehydrogenase [NADP] (icd, b1136, P08200); Malate dehydrogenase (mdh, b3236, P61889); Malate:quinone oxidoreductase (mqo, b2210, P33940); Phosphoenolpyruvate carboxykinase [ATP] (pckA, b3403, P22259); Probable pyruvate-flavodoxin oxidoreductase (ydbK, b1378, P52647); Pyruvate dehydrogenase E1 component (aceE, b0114, P0AFG8); Succinate dehydrogenase cytochrome b556 subunit (sdhC, b0721, P69054); Succinate dehydrogenase flavoprotein subunit (sdhA, b0723, P0AC41); Succinate dehydrogenase hydrophobic membrane anchor subunit (sdhD, b0722, P0AC44); Succinate dehydrogenase iron-sulfur subunit (sdhB, b0724, P07014); Succinyl-CoA ligase [ADP-forming] subunit alpha (sucD, b0729, P0AGE9); Succinyl-CoA ligase [ADP-forming] subunit beta (sucC, b0728, P0A836); Uncharacterized protein ybhJ (ybhJ, b0771, P75764)

Metabolites:
(3S)-Citryl-CoA; ADP; Acetic acid; Acetyl-CoA; Adenosine triphosphate; Carbon dioxide; Citric acid; Coenzyme A; Enzyme N6-(dihydrolipoyl)lysine; Fumaric acid; Hydrogen ion; Hydroquinone; Isocitric acid; L-Malic acid; NAD; NADH; NADP; NADPH; Oxalacetic acid; Oxalosuccinic acid; Oxoglutaric acid; Phosphate; Phosphoenolpyruvic acid; Pyruvic acid; Quinone; Succinic acid; Succinyl-CoA; Thiamine pyrophosphate; Water; alpha-Ketoglutarate; cis-Aconitic acid

Reactions of these enzymes among the pathway's metabolites:
1. Oxoglutaric acid + NAD + Coenzyme A => NADH + Carbon dioxide + Succinyl-CoA; enzyme: 2-oxoglutarate dehydrogenase E1 component (sucA), Dihydrolipoyl dehydrogenase (lpdA), Dihydrolipoyllysine-residue succinyltransferase component of 2-oxoglutarate dehydrogenase complex (sucB)
2. Succinyl-CoA + Adenosine diphosphate + Phosphate + ADP => Adenosine triphosphate + Coenzyme A + Succinic acid; enzyme: Succinyl-CoA ligase [ADP-forming] subunit alpha (sucD), Succinyl-CoA ligase [ADP-forming] subunit beta (sucC)
3. Citric acid <=> cis-Aconitic acid + Water (R01325; PMID 21988831); enzyme: Aconitate hydratase 1 (acnA), Aconitate hydratase 2 (acnB), Uncharacterized protein ybhJ (ybhJ)
4. cis-Aconitic acid + Water <=> Isocitric acid (R01900; PMID 21988831); enzyme: Aconitate hydratase 1 (acnA), Aconitate hydratase 2 (acnB), Uncharacterized protein ybhJ (ybhJ)
5. Citric acid <=> Isocitric acid (R01324; PMID 22102590); enzyme: Aconitate hydratase 1 (acnA), Aconitate hydratase 2 (acnB), Uncharacterized protein ybhJ (ybhJ)
6. (3S)-Citryl-CoA => Acetyl-CoA + Oxalacetic acid (PMID 22102590); enzyme: Citrate lyase subunit beta (citE)
7. Fumaric acid + Water => L-Malic acid; enzyme: Fumarate hydratase class I, aerobic (fumA), Fumarate hydratase class I, anaerobic (fumB), Fumarate hydratase class II (fumC)
8. L-Malic acid => Fumaric acid + Water (PMID 22102590); enzyme: Fumarate hydratase class I, aerobic (fumA)
9. L-Malic acid + NAD => Oxalacetic acid + NADH (PMID 22102590); enzyme: Malate dehydrogenase (mdh)
10. L-Malic acid + Quinone => Oxalacetic acid + Hydroquinone; enzyme: Malate:quinone oxidoreductase (mqo)

Pathway: Citrate cycle (TCA cycle) (ec00020)